Text mining of the figure suggests these Homo sapiens genes: MTOR, EGFR, EGF, IGF1, TAM

Caption: Key Mechanisms of Metabolic and Immune Modulation in the Tumor Microenvironment. A Nerve cells secrete norepinephrine, activating β-adrenergic receptors and triggering the PI3K/AKT/mTOR pathway. This enhances glucose metabolism and lactate production, with mTOR and HIF-1α upregulation intensifying inflammation and metabolic dysfunction, contributing to drug resistance. B In the tumor vascular niche, endothelial cells under hypoxic conditions regulate angiogenesis via VEGFR2, FGFR, and other receptor-mediated pathways. This involves glycolysis, degradation of the basement membrane, endothelial progenitor cell migration, and the formation of abnormal blood vessels, promoting tumor vascularization and resistance to therapy. C Bacterial metabolism, particularly lactate production and microenvironment acidification, modulates the activity of tumor-associated immune cells, such as TAMs, DCs, and T cells. This induces cytokine release and inflammatory responses, further enhancing tumor cell resistance
Paper: Metabolic reprogramming and therapeutic resistance in primary and metastatic breast cancer. Shan Liu, et al. Mol Cancer. 2024;23(NA). PMC11580516, F3
Pathway figure: Key Mechanisms of Metabolic and Immune Modulation in the Tumor Microenvironment
